Reactions and enzymes of one metabolic pathway
- 13-deoxydaunorubicin hydroxylase (EC 1.14.13.181): daunomycin + NADPH + H+ + O2 = doxorubicin + NADP+ + H2O
   note: natural substrates
   ids: KEGG R06690; MetaCyc RXN-14855; BRENDA BS421946
Gene names in square brackets are Swiss-Prot proteins with that EC number.

Pathway: doxorubicin biosynthesis (MetaCyc pathway; reactions matched in BKMS-react)